Organism: Homo sapiens
Source: MitoCarta3.0 (Rath et al. 2021, PMID:33174596)

Members (3):
- COMT (catechol-O-methyltransferase): (membrane)
- MAOA (monoamine oxidase A): (outer membrane)
- MAOB (monoamine oxidase B): (outer membrane)

Mitochondrial pathway: Catechol metabolism
Parent terms: is a Amino acid metabolism
